A human signalling or metabolic network element (an asterisk marks a variant)

Definition:
APP* -> Abeta -> FAS -> FADD -> CASP8 -> BID -> (BAX,BAK1) -> CYCS == APAF1 -> CASP9 -> CASP3

Steps:
1. APP* leads to Abeta (Amyloid beta protein 42, Amyloid beta protein 40).
2. Abeta activates FAS.
3. FAS activates FADD.
4. FADD activates CASP8.
5. CASP8 activates BID.
6. BID activates (BAX,BAK1).
7. (BAX,BAK1) leads to CYCS.
8. CYCS forms a complex with APAF1.
9. APAF1 activates CASP9.
10. CASP9 activates CASP3.

Variants:
  351v1 (APP*)  APP mutation

Metabolites:
  Beta-amyloid protein 42 (C16515)
  Beta-amyloid protein 40 (C16514)

Genes:
  APP; amyloid beta precursor protein (GeneID 351)
  FAS; Fas cell surface death receptor (GeneID 355)
  FADD; Fas associated via death domain (GeneID 8772)
  CASP8; caspase 8 (GeneID 841)
  BID; BH3 interacting domain death agonist (GeneID 637)
  BAX; BCL2 associated X, apoptosis regulator (GeneID 581)
  BAK1; BCL2 antagonist/killer 1 (GeneID 578)
  CYCS; cytochrome c, somatic (GeneID 54205)
  APAF1; apoptotic peptidase activating factor 1 (GeneID 317)
  CASP9; caspase 9 (GeneID 842)
  CASP3; caspase 3 (GeneID 836)

Name of this network: Mutation-caused aberrant Abeta to crosstalk between extrinsic and intrinsic apoptotic pathways
KEGG network element N01005, Homo sapiens
Type: Variant

Network maps:
  Alzheimer disease (nt06460)
  Pathways of neurodegeneration (nt06466)

Pathways:
  Alzheimer disease (hsa05010)

Diseases:
  Alzheimer disease (H00056)

References:
  Small DH et al. Alzheimer's disease and Abeta toxicity: from top to bottom. Nat Rev Neurosci 2:595-8 (2001) doi:10.1038/35086072
  Shen Y et al. Distinct destructive signal pathways of neuronal death in Alzheimer's disease. Trends Mol Med 12:574-9 (2006) doi:10.1016/j.molmed.2006.10.002
  Ivins KJ et al. Neuronal apoptosis induced by beta-amyloid is mediated by caspase-8. Neurobiol Dis 6:440-9 (1999) doi:10.1006/nbdi.1999.0268
